Pathway figure: Amino Acid-Induced Impairment of Insulin Signaling and Involvement of G-Protein Coupling Receptor
Paper: Amino Acid-Induced Impairment of Insulin Signaling and Involvement of G-Protein Coupling Receptor. Nur Fatini Zakaria, et al. Nutrients. 2021 Jul;13(7):2229. PMC8308393, F2
Text mining of the figure suggests these Homo sapiens genes: FZD4, NMUR1, LPAR3, LGR6, MRGPRX3, MRGPRX4, GPR151, OXER1, GPRC6A, MRGPRX1, VN1R17P, GPR166P, GRM1, GRM2, GRM3, GRM4, GRM5, GRM6, GRM7, GRM8, CASR, GABBR1, GABBR2, GPR156, GPR158, GPR179, GPRC5A, GPRC5B, GPRC5C, GPRC5D, IARS1, IRS1, IRS2, IRS4, PIK3R1, PIK3R2, ARHGEF7, CBFA2T2, PPP1R13B, PPP1R12C, MTOR, RPTOR, SESN2, GNAS, GNAL, SLC2A4

Caption: Schematic diagram of the insulin-resistant state. Available peptide hormone insulin failed to activate IR/RTK. Downstream signaling of the insulin signaling pathway is blunted in the insulin-resistant state and in the prevalence of T2DM. Augmentation in AAs in the insulin-resistant state further exacerbates the condition via activation of the mTORC1 pathway through AA (leucine) binding with Sestrin2. Activation of the mTOR pathway induces phosphorylation inhibition on serine residues of IRS1/2 and causes insulin resistance. A more thorough explanation of the involvement of AAs is found in the review. Sesn2, Sestrin2.
